Pathway: pentose phosphate pathway
Organism: Chromobacterium violaceum (strain ATCC 12472 / DSM 30191 / JCM 1249 / CCUG 213 / NBRC 12614 / NCIMB 9131 / NCTC 9757 / MK)

Class: Carbohydrate degradation

Sub-pathway: D-ribose 5-phosphate from D-ribulose 5-phosphate (non-oxidative stage)
Step 1 of 1: Ribose-5-phosphate isomerase A, gene rpiA (CV_1260), UniProt Q7NYL4, EC 5.3.1.6
  aldehydo-D-ribose 5-phosphate = D-ribulose 5-phosphate [RHEA:14657]
  Evidence for the pathway: by sequence model
